Male mating
Organism: Caenorhabditis elegans. WikiPathways WP2287.
Classified as: protein sorting pathway; autosomal dominant polycystic kidney disease; ciliated cell; lysosomes based pathway of protein degradation

Caenorhabditis elegans males exhibit sterotypic and invariant mating behavior starting the moment the animal senses a hermaphrodite and ending with insemination.  This complex behavior has been broken down into six steps or sub behaviors: male response to hermaphrodite contact, backwards movement along her body, sharply turning in a ventral coil upon reaching the head or tail, continued backing until his tail contacts the vulva (vulval location), spicule insertion, and ejaculation into the hermaphrodite uterus. Each of these sub behaviors have been molecularly dissected and it has been found that two of these sub behaviors, male response to hermaphrodite contact and vulval location involve similar molecules.  In particular these behaviors involve cell autonomous signaling through LOV-1 and PKD-2, which are homologs of human polycystin kidney disease (PKD) associated genes PC-1 and PC-2 respectively. Studies in C. elegans have shown that these genes likely have a sensory function rather than structural or development role in the cilia of male sensory neurons. The identification and characterization of LOV-1 and PKD-2 in C. elegans has lead to insights and new avenues of inquiry in the study of human PKD polycystin pathways.

Interactions (the order is not curated; it follows the arrows of the diagram):
1. STAM-1/STAM => PKD-2/PC-2 (PKD-2 degradation does not require K48 polyubiquitination and is likely due to STAM-1-Hrs-mediated degradation.; PMID 17581863)
2. KIN-10/CK2 => PKD-2/PC-2 {P} (PKD-2(S534) is one but not the only in vitro CK2 phosphorylation site.)
3. PKD-2/PC-2 {P} -> PKD-2/PC-2 {P} (dashed line; Consitutive phophorylation of PKD-2 results in a loss of PKD-2 from cilia.; PMID 16481400)
4. PKD-2/PC-2 {P} + TAX-6/Calcineurin => PKD-2/PC-2
5. IFT Complex B (OSM-1:OSM-5:OSM-6 complex) -> OSM-5 undergoes anterograde and retrograde transport. (dashed line; IFT Complex A poly peptides DAF-10 and CHE-11 move at the same rate as IFT Complex B poly peptides OSM-5, OSM-1, and OSM-6. | OSM-5 undergoes anterograde and retrograde transport.; PMID 11301258)
6. CIL-1 (inpp-5K) -> PKD-2/PC-2 (dashed line; CIL-1 localizes PKD-2 to the cilia; LOV-1 localizes PKD-2 to cilia in RnB and aids localization of PKD-2 in CEM; PMID 19781942)
7. CIL-1 (inpp-5K) -> LOV-1/PC-1 (dashed line; CIL-1 localizes LOV-1 to cilia.; PMID 19781942)
8. LOV-1/PC-1 is linked to CWP-5 (LOV-1 localizes CWP-5 to neuronal cilia; PMID 20223935)
9. PKD-2/PC-2 -> vesicle (dashed line)
10. vesicle -> vesicle (dashed line)
11. IFT Complex A (DAF-10:CHE-11 complex) -> IFT Complex A poly peptides DAF-10 and CHE-11 move at the same rate as IFT Complex B polypeptides OSM-5, OSM-1, and OSM-6. (dashed line; IFT Complex A poly peptides DAF-10 and CHE-11 move at the same rate as IFT Complex B poly peptides OSM-5, OSM-1, and OSM-6. | OSM-5 undergoes anterograde and retrograde transport.; PMID 11301258)

Also drawn, without a connecting line: Unknown:KAP-1 complex; KIN-3/CK2:KIN-10/CK2 complex; (ASG-1, ASB-1); STAM-1/STAM; HGSRS-1/Hrs (hgrs-1); LOV-1/PC-1; RAB-5; ASB-1; PI(3,5)P2; ASG-1; ATP-2; PI3P; UNC-101 [nucleus]; UNC-101

Genes and proteins (20): pkd-2, lov-1, unc-101, kin-3, stam-1, rab-5, hgrs-1, inpp-5K, asb-1, osm-1, daf-10, osm-5, che-11, osm-6, kap-1, cwp-5, atp-2, asg-1, kin-10, tax-6

Metabolites: PI(3,5)P2, PI3P

Diagram labels: male sensory neuron; ciliary transition zone; cilium; KEY
Notes on components:
- PKD-2/PC-2 {P}: PKD-2 phosphorylation state appears to modulate its function and ciliary localization, with S534A and S534D reflecting two extreme states.
- PKD-2/PC-2 {P}: CK2-phosphorylated PKD-2 is dephosphorylated by calcineurin.
- LOV-1/PC-1: LOV-1 localizes to intracellular membranes
- PKD-2/PC-2: PKD-2 localizes to intracellular membranes
- PKD-2/PC-2: Functional localization of PKD-2 is in the ciliary plasma membrane and in intracellular membrane
- PKD-2/PC-2: PKD-2 degradation does not require K48 polyubiquitination and is likely due to STAM-1-Hrs-mediated degradation.
- UNC-101: UNC-101 acts at a somatodendritic sorting step to restrict PKFD-2, along with other ciliary receptors, to the dendritic compartment.
- KIN-3/CK2: kin-3 and kin-10 are coexpressed with lov-1 and pkd-2 in the male-specific CEM head neurons and ray RnB and hook HOB tail neurons
- KIN-3/CK2: KIN-3::GFP and KIN-10 GFP are enriched in cilia and also found in cell bodies (including nuclei), dendrites, and axons.
- STAM-1/STAM: STAM-1A specifically associates with the LOV-1 C-tail
- STAM-1/STAM: stam-1 and pkd-2 are clearly coexpressed in male-specific ciliated CEM, ray B-type(RnB), and hook HOB sensory neurons
- STAM-1/STAM: STAM-1A::GFP labels puncta and accumulates at ciliary bases, but is obviously excluded from the cilium proper of CEM, RnB and HOB neurons
- STAM-1/STAM: STAM-1A co-localizes at the ciliary base with LOV-1 and PKD-2
- STAM-1/STAM: STAM-1 and HGRS-1 expression completely overlaps in cell bodies and ciliary bases of polysystin-expressing neurons
- STAM-1/STAM: STAM-1A. but not STAM-1B, specifically acts in the polycystin down-regulation process.
- STAM-1/STAM: STAM-1A binds, sorts, and targets the polycystin complex for lysosomal degradation
- RAB-5: STAM-1 and RAB-5 collocate in the cell bodies and ciliary bases of polycystin-expressing neurons.
- HGSRS-1/Hrs (hgrs-1): STAM-1 and HGRS-1 expression completely overlaps in cell bodies and ciliary bases of polysystin-expressing neurons.
- PKD-2/PC-2: PKD-2 is synthesized in the ER and packaged into vesicles that are transported to the ciliary base and inserted onto the ciliary membrane.
- ASB-1: ASB-1 and ASG-2 localize to male-specific sensory cilia as well as mitochondria.
- OSM-5: OSM-5 localizes to cilia through its TPR repeats through intraflagellar transport
- LOV-1/PC-1: LOV-1 localized to cilia by CIL-1
- LOV-1/PC-1: LOV-1 is expressed in male specific sensory neurons...with basodendritic subcellular localization in cell body and sensory endings
- LOV-1/PC-1: lov-1 is exclusively expressed in three categories of adult male sensory neurons: the rays, the hook, and the head CEMs
- LOV-1/PC-1: lov-1 and pkd-2 are expressed in male-specific sensory neurons and are localized to the similar region of the same cell.
- LOV-1/PC-1: lov-1 and atp-2 are coexpressed in the tail ray B neurons and HOB hook neuron...as well as the male-specific CEM head neurons.
- KAP-1: IFT Complex A poly peptides , DAF-10 and CHE-11 move and that motility is at the same rate as IFT Complex B polypeptides, OSM-1, OSM-5 and OSM-6, and KAP (a subunit of the kinesin motor).
- PKD-2/PC-2: PKD-2 localized to cilia by CIL-1
- PKD-2/PC-2: PKD-2 GFP accumulates in a ring around the ciliary transition zones.
- PKD-2/PC-2: PKD-2 protein is hghly enriched in sensory cilia that are directly exposed to the environment
- PKD-2/PC-2: Within the ciliary region, PKD-2::GFP is distributed throughout the cilium, but primarily concentrated at the ciliary base, which corresponds to the distal-most dendrite and transition zone regions.
- PKD-2/PC-2: In wild-type adult males, PKD-2 is distributed along the ciliary axoneme and accumulates in the transition zone between the cilium and dendrite. <localization is developmentally regulated. > In ray neurons of wild-type late L4 males, the magority of the PKD-2 protein localizes to the tip of the cilium and around the transition zone, whereas the staining along the ciliary axoneme is weak.
- PKD-2/PC-2: anti PKD-2 antibodies only label male-specific neurons
- PKD-2/PC-2: lov-1 and pkd-2 are expressed in male-specific sensory neurons and are localized to the similar region of the same cell.
- ATP-2: ATP-2 is identified as one candidate that physically interacts with the PLAT domain of LOV-1
- ATP-2: ATP-2 and other ATP synthase components were found to localize to the cilia of male-specific sensory neurons.
- ATP-2: ATP-2::GFP clearly colocalizes with PKD-2::DsRed2 in CEM cilia.
- ATP-2: ATP-2 physically interacts with LOV-1
- ASG-1: ASB-1 and ASG-2 localize to male-specific sensory cilia as well as mitochondria.
- KIN-10/CK2: kin-3 and kin-10 are coexpressed with lov-1 and pkd-2 in the male-specific CEM head neurons and ray RnB and hook HOB tail neurons
- KIN-10/CK2: KIN-3::GFP and KIN-10 GFP are enriched in cilia and also found in cell bodies (including nuclei), dendrites, and axons.
- KIN-10/CK2: CK2-phosphorylated PKD-2 is dephosphorylated by calcineurin
- KIN-10/CK2: CK2, lov-1, and pkd-2 act in the same genetic pathway regulating mating behavior.
- KIN-10/CK2: CK2 modulates PKD-2 function.
- KIN-10/CK2: PKD-2(S534) is one but not the only in vitro CK2 phosphorylation site.
- TAX-6/Calcineurin: TAX-6::GFP also localizes to cilia of these polycystin-expressing neurons
- TAX-6/Calcineurin: CK and calcineurin/protein phosphatase 2B(PP2B) modulate PKD-2 function and ciliary localization
- TAX-6/Calcineurin: CK2 and calcineurin function antagonistically to regulate PKD-2 phosphorylation state
- TAX-6/Calcineurin: CK2 phosphorylated PKD-2 is dephosphorylated by calcineurin
- TAX-6/Calcineurin: In the male, we observed tax-6 expression in the CEM, HOB, and ray RnB neurons, with expression noticeably absent from ray 6, which is very similar to lov-1 and pkd-2 expression patterns
- STAM-1/STAM: GFP-tagged STAM-1 fusion protein localized to cytoplasmic and dendritic puncta resembling endosomes
- PKD-2/PC-2: PKD-2 phosphorylation state appears to modulate its function and ciliary localization, with S534A and S534D reflecting two extreme states.
- PKD-2/PC-2: CK2-phosphorylated PKD-2 is dephosphorylated by calcineurin.
Literature for components:
- PKD-2/PC-2 {P}: PMID 16481400
- LOV-1/PC-1: PMID 10517638
- PKD-2/PC-2: PMID 10517638, 11553327, 17581863
- UNC-101: PMID 16943275
- KIN-3/CK2: PMID 16481400
- STAM-1/STAM: PMID 17581863
- RAB-5: PMID 17581863
- HGSRS-1/Hrs (hgrs-1): PMID 17581863
- PKD-2/PC-2: PMID 16943275
- ASB-1: PMID 15563610
- OSM-5: PMID 11301258
- LOV-1/PC-1: PMID 19781942, 10517638, 11553327, 15563610
- KAP-1: PMID 11301258
- CWP-5: PMID 20223935
- PKD-2/PC-2: PMID 19781942, 10517638, 11553327, 16943275, 16481400
- ATP-2: PMID 15563610
- ASG-1: PMID 15563610
- KIN-10/CK2: PMID 16481400
- TAX-6/Calcineurin: PMID 16481400
- PKD-2/PC-2: PMID 16481400
References:
- Bae YK et al. (2006) General and cell-type specific mechanisms target TRPP2/PKD-2 to cilia. Development. PMID 16943275
- Lipton J (2005) Mating worms and the cystic kidney: Caenorhabditis elegans as a model for renal disease. Pediatr Nephrol. PMID 15947985
- Hu J et al. (2006) Casein kinase II and calcineurin modulate TRPP function and ciliary localization. Mol Biol Cell. PMID 16481400
- Hu J et al. (2007) STAM and Hrs down-regulate ciliary TRP receptors. Mol Biol Cell. PMID 17581863
- Barr MM et al. (2006) Male mating behavior. WormBook. PMID 18050467
- Barr MM et al. (1999) A polycystic kidney-disease gene homologue required for male mating behaviour in C. elegans. Nature. PMID 10517638
- Miller RM et al. (2010) A latent capacity of the C. elegans polycystins to disrupt sensory transduction is repressed by the single-pass ciliary membrane protein CWP-5. Dis Model Mech. PMID 20223935
- Hu J et al. (2005) ATP-2 interacts with the PLAT domain of LOV-1 and is involved in Caenorhabditis elegans polycystin signaling. Mol Biol Cell. PMID 15563610
- Bae YK et al. (2009) The CIL-1 PI 5-phosphatase localizes TRP Polycystins to cilia and activates sperm in C. elegans. Curr Biol. PMID 19781942
- Qin H et al. (2001) An autosomal recessive polycystic kidney disease gene homolog is involved in intraflagellar transport in C. elegans ciliated sensory neurons. Curr Biol. PMID 11301258
- Barr MM et al. (2001) The Caenorhabditis elegans autosomal dominant polycystic kidney disease gene homologs lov-1 and pkd-2 act in the same pathway. Curr Biol. PMID 11553327
- Winyard P et al. (2011) Putative roles of cilia in polycystic kidney disease. Biochim Biophys Acta. PMID 21586324
- Müller RU et al. (2011) Caenorhabditis elegans, a model organism for kidney research: from cilia to mechanosensation and longevity. Curr Opin Nephrol Hypertens. PMID 21537177